Possible Homo sapiens genes, matched automatically to the figure's text: MAP2K1, MAPK3, MAPK1, MAP2K2, CTNNB1, AKAP9

Caption: Regulating function of metastasis-associated lung adenocarcinoma transcript 1 in gastrointestinal cancer. CCL5 secreted by tumor-associated dendritic cells (TADCs) can promote MALAT1 expression. MALAT1 activates the ERK/MAPK pathway and Wnt/β-catenin pathway. Snail and AKAP-9 are downstream targets of MALAT1. miR-101 and miR-217 can regulate MALAT1 in 3’UTR region. MALAT1 can also bind to SFPQ/PTBP2 complex and promote the release of PTBP2. MALAT1: Metastasis-associated lung adenocarcinoma transcript 1.
Paper: Metastasis-associated long noncoding RNAs in gastrointestinal cancer: Implications for novel biomarkers and therapeutic targets. Fei-Fei Zhang, et al. World J Gastroenterol. 2016 Oct 21;22(39):8735-8749. PMC5075548, F3
Pathway figure: Regulating function of metastasis-associated lung adenocarcinoma transcript 1 in gastrointestinal cancer
